Organism: Homo sapiens
Source: DisGeNet, disease

Members (3):
NPHP1, RPGRIP1L, TMEM237

Category: JOUBERT SYNDROME 4 (disorder)